# Nefm (neurofilament, medium polypeptide)

Organism: Mus musculus
Source: PhosphoSitePlus regulatory sites

Modified sites with a known effect (7):
- S502 phosphorylation: EEPEAEKsPVKSPEA | process: cytoskeletal reorganization | note: slightly altered axoplasmic organization in 7S/A mice mutant | PMID 19193875
- S506 phosphorylation: AEKSPVKsPEAKEEE | process: cytoskeletal reorganization | note: slightly altered axoplasmic organization in 7S/A mice mutant | PMID 19193875
- S537 phosphorylation: EEDEGVKsDQAEEGG | process: cytoskeletal reorganization | note: slightly altered axoplasmic organization in 7S/A mice mutant | PMID 19193875
- S605 phosphorylation: EKPEKAKsPMPKSPV | process: cytoskeletal reorganization | note: slightly altered axoplasmic organization in 7S/A mice mutant | PMID 19193875
- S610 phosphorylation: AKSPMPKsPVEEVKP | process: cytoskeletal reorganization | note: slightly altered axoplasmic organization in 7S/A mice mutant | PMID 19193875
- S645 phosphorylation: KKEVTKEsPKEEKVE | process: cytoskeletal reorganization | note: slightly altered axoplasmic organization in 7S/A mice mutant | PMID 19193875
- S669 phosphorylation: ADKKKAEsPVKEKAV | process: cytoskeletal reorganization | note: slightly altered axoplasmic organization in 7S/A mice mutant | PMID 19193875

Protein type: Cytoskeletal
UniProt: P08553
